# 6-endo-Hydroxycineole
KEGG compound C03092
Also called: 2-endo-Hydroxy-1,8-cineole; (1R,4S,6R)-1,3,3-Trimethyl-2-oxabicyclo[2.2.2]octan-6-ol

Properties:
Formula: C10H18O2
Exact mass: 170.1307
Mol weight: 170.25

Reactions:
6-endo-Hydroxycineole + NAD+ <=> 6-Oxocineole + NADH + H+ (R02994, EC 1.1.1.241)
1,8-Cineole + Reduced flavodoxin + Oxygen <=> 6-endo-Hydroxycineole + Oxidized flavodoxin + H2O (R08784, EC 1.14.14.133, 1.14.13.156)

Pathways:
Monoterpenoid biosynthesis (map00902)
Biosynthesis of secondary metabolites (map01110)

Classification:
Lipids > PR  Prenol lipids > PR01 Isoprenoids > PR0102 C10 isoprenoids (monoterpenes) > PR010209 Menthane monoterpenoids

Cross-references:
PubChem: 5990
ChEBI: 16271
LIPIDMAPS: LMPR0102090065
NIKKAJI: J1.452.673K
